RHEA:60196: N(6)-methyl-L-lysyl(9)-[histone H3] + 2-oxoglutarate + O2 = L-lysyl(9)-[histone H3] + formaldehyde + succinate + CO2

Participants:
- N(6)-methyl-L-lysyl(9)-[histone H3]: GENERIC:15542; reactive part N(6)-methyl-L-lysine residue (CHEBI:61929, position 9)
- 2-oxoglutarate [2-oxoglutarate(2−)]: CHEBI:16810; formula C5H4O5, charge -2; SMILES O=C([O-])CCC(=O)C(=O)[O-]
- O2 [dioxygen]: CHEBI:15379; formula O2, charge 0; SMILES O=O
- L-lysyl(9)-[histone H3]: GENERIC:15546; reactive part L-lysine residue (CHEBI:29969, position 9)
- formaldehyde: CHEBI:16842; formula CH2O, charge 0; SMILES C=O
- succinate [succinate(2−)]: CHEBI:30031; formula C4H4O4, charge -2; SMILES O=C([O-])CCC(=O)[O-]
- CO2 [carbon dioxide]: CHEBI:16526; formula CO2, charge 0; SMILES O=C=O
Reaction SMILES (left to right): *N[C@@H](CCCC[NH2+]C)C(*)=O.O=C([O-])CCC(=O)C(=O)[O-].O=O>>*N[C@@H](CCCC[NH3+])C(*)=O.[H]C([H])=O.O=C([O-])CCC(=O)[O-].O=C=O
Status: approved, chemically balanced.
Cross-references: MetaCyc RXN-20635
Comment: RHEA:60196 part of RHEA:60188
Specific form of: N(6)-methyl-L-lysyl-[protein] + 2-oxoglutarate + O2 = L-lysyl-[protein] + formaldehyde + succinate + CO2 (RHEA:60924)

Enzymes curated in Swiss-Prot (8 proteins, 5 organisms):
- Arabidopsis thaliana (Mouse-ear cress): JMJ27, Lysine-specific demethylase JMJ27 (Q8VYB9; physiological direction left-to-right; experimental; PMID:28650521, PMID:34197643); JMJ25, Lysine-specific demethylase JMJ25 (Q9SSE9; physiological direction left-to-right; experimental; PMID:18218897)
- Homo sapiens (Human): KDM1A, Lysine-specific histone demethylase 1A (O60341; physiological direction left-to-right; experimental; PMID:16079795); PHF8, Histone lysine demethylase PHF8 (Q9UPP1; physiological direction left-to-right; experimental; PMID:20101266, PMID:20208542, PMID:20346720)
- Danio rerio (Zebrafish) (Brachydanio rerio): phf8, Histone lysine demethylase PHF8 (P0CH95; physiological direction left-to-right; by similarity)
- Mus musculus (Mouse): Kdm1a, Lysine-specific histone demethylase 1A (Q6ZQ88; physiological direction left-to-right; by similarity); Phf8, Histone lysine demethylase PHF8 (Q80TJ7; physiological direction left-to-right; by similarity)
- Rattus norvegicus (Rat): Kdm1a, Lysine-specific histone demethylase 1A (A0A8I6G2K8; physiological direction left-to-right; by similarity)

Literature: PMID:20208542, PMID:24009392, PMID:24334705, PMID:17938240, PMID:16603237
